MNXR110748: Arachidonate 12-lipoxygenase R

Reaction: (5Z,8Z,11Z,14Z)-eicosatetraenoate + O2 = (12R)-hydroperoxy-(5Z,8Z,10E,14Z)-eicosatetraenoate
Mass and charge balanced.
EC numbers: 1.13.11.-; 1.13.11.61 (linolenate 9R-lipoxygenase)

The same reaction in each source database:
- BiGG ALOX12R (Arachidonate 12-lipoxygenase R): 12R-Hydroperoxyeicosatetraenoate = O2 O2 + Arachidonic acid
- KEGG R07038 (arachidonate: oxygen 12-oxidoreductase): Arachidonate + Oxygen <=> 12(R)-HPETE
- MetaCyc RXN66-657: arachidonate + dioxygen => (12R)-HpETE
- Rhea 41336: (5Z,8Z,11Z,14Z)-eicosatetraenoate + O2 = (12R)-hydroperoxy-(5Z,8Z,10E,14Z)-eicosatetraenoate
- ModelSEED rxn04844 (Arachidonate: oxygen 12-oxidoreductase; R07038): O2 + Arachidonate = 12(R)-HPETE
- VMH ALOX12R: O2 + arachidonate => 12R-Hydroperoxyeicosatetraenoate
